Pathway figure: An overview of the cannabinoid type 2 (CB2) receptor system and its therapeutic potential.
Paper: An overview of the cannabinoid type 2 (CB2) receptor system and its therapeutic potential. Bihua Bie, et al. Curr Opin Anaesthesiol. 2018 Aug;31(4):407-414. PMC6035094, F3
Automatic matches of the figure's words to Homo sapiens gene names (unchecked): TLR2, TLR6, TLR1, TLR4, TNF, TIRAP, TICAM2, MYD88, TRAF3, TRAF6, TAB2, TANK, 100187907, TAB1, MAP2K6, TBK1, ELK1, IRF3, RARA, TRA
Automatic matches of the figure's words to Mus musculus gene names (unchecked): Tlr2, Tlr6, Tlr1, Tlr4, Tnf, Tirap, Ticam2, Myd88, Traf3, Rip, Traf6, Tab2, Tank, Tab1, Map2k6, Tbk1, Mapk12, Ik, Mapk1, Irf3, Rara, Apk

Caption: (a) Modulation of interleukein-1 (IL-1) and tumor necrosis factor-alpha (TNF-α) pathways by a selective CB2 agonist, 1-(3-benzyl-3-methyl-2,3-dihydro-1-benzofuran-6-yl)carbonyl) piperidine (MDA7) (generated by Ingenuity pathway analysis using comparison analysis between the 6 arrays). The brightness of node colors is proportional to the fold changes of gene expression levels. Color indicates up-regulated (red) and down-regulated (green) genes. In addition fold change expression bar charts of the six arrays have been included for each gene. In the IL-1 pathway, a complex is formed including IL-1R-associated kinases (IRAK) and the adapter protein MyD88. IRAK is rapidly phosphorylated and associates with TNF receptor-associated factor 6 (TRAF6); this association is necessary for downstream IL-1-induced translocation of signaling molecules to the nucleus, which ultimately leads to expression of genes that mediate inflammation and, frequently, tissue destruction. MDA7 acts by inhibiting IL-1 and TNF-α decreased expression of MyD88 and TNF receptor-associated factor 2 (TRAF2). (b) Signaling cascades initiated via toll-like receptor 2 (TLR2)- and TLR4-dependent activation and its modulation by MDA7. In addition fold change expression bar charts of the six arrays have been included for each gene. Engagement of TLR2 on the cell surface as a heterodimer with either TLR1 or TLR6 leads to recruitment of the adaptor protein MyD88 and interaction with TIR-domain-containing adaptor protein (TIRAP) via death-domain interactions. Phosphorylated IL-1 receptor-associated kinase (IRAK), together with TNF receptor-associated factor 6 (TRAF6), dissociates from the receptor, and then TRAF6 interacts with TAK1 binding protein 1 (TAB1)—induces autophosphorylation of the transforming growth factor β (TGFβ)-activating kinase (TAK1), and TAB2. This leads to phosphorylation of the IκBα-kinase (IKK) complex (IKKα, IKKβ, and IKKγ) and mitogen-activated protein kinases (MAPK), such as c-Jun NH2-terminal kinase (JNK), inducing the nuclear translocation of NF-κB and subsequent induction of target genes such as TNFα and ILs. The transcriptional activity of NF-κB is tightly regulated by its association with the inhibitory IκB that sequesters NF-κB in the cytosol. Beneficial effects of MDA7 include modulation of general genes that will ultimately inhibit phosphorylation of IκB proteins by the IKKs and prevention of IκB degradation. TLR4-MyD88-independent pathway activation involves signaling through the Toll-interleukin-1 receptor (TIR) adaptor TRIF (also known as TICAM1), TRIF-related adaptor molecule (TRAM; also known as TICAM2), TRAF3, receptor-interacting protein (RIP) and the transcription factor interferon regulatory factor 3 (IRF3). The green and red bar charts and shading represent the respective differential gene modulation (repression or induction, respectively) by MDA7. The numbers represent fold change. (Reproduced from Xu et al.[] with permission).
